Transport, extracellular in Homo sapiens (part 9 of 15)
Subsystem of Swainston2016 - Reconstruction of human metabolic network (Recon 2.2) (BioModels MODEL1603150001), a genome-scale metabolic model of Homo sapiens. It holds 1472 reactions and 242 genes.

749. Butyrate transport via proton symport, reversible
   H+ [extracellular space] + butyrate [extracellular space] <-> H+ [cytoplasm] + butyrate [cytoplasm]
   Genes: SLC16A1 [HGNC:10922]
   Evidence: PMID 10510291, 11827462, 12739169, 7835905, 8476015, 9508842, 9649795, 9824713

750. Major Facilitator(MFS) TCDB:2.A.1.13.1
   butyrate [cytoplasm] + pyruvate [extracellular space] <-> pyruvate [cytoplasm] + butyrate [extracellular space]
   Genes: SLC16A1 [HGNC:10922]
   Evidence: PMID 12739169

751. Major Facilitator(MFS) TCDB:2.A.1.13.1
   butyrate [cytoplasm] + propionate [extracellular space] <-> propionate [cytoplasm] + butyrate [extracellular space]
   Genes: SLC16A1 [HGNC:10922]
   Evidence: PMID 12739169

752. Major Facilitator(MFS) TCDB:2.A.1.13.1
   butyrate [cytoplasm] + (S)-lactate [extracellular space] <-> butyrate [extracellular space] + (S)-lactate [cytoplasm]
   Genes: SLC16A1 [HGNC:10922]
   Evidence: PMID 12739169

753. Major Facilitator(MFS) TCDB:2.A.1.13.1
   butyrate [extracellular space] + all-trans-retinoate [cytoplasm] <-> butyrate [cytoplasm] + all-trans-retinoate [extracellular space]
   Evidence: PMID 12739169

754. Major Facilitator(MFS) TCDB:2.A.1.13.1
   (R)-3-hydroxybutyrate [cytoplasm] + butyrate [extracellular space] <-> (R)-3-hydroxybutyrate [extracellular space] + butyrate [cytoplasm]
   Genes: SLC16A1 [HGNC:10922]
   Evidence: PMID 12739169

755. Major Facilitator(MFS) TCDB:2.A.1.13.1
   (R)-3-hydroxybutyrate [cytoplasm] + formate [extracellular space] <-> (R)-3-hydroxybutyrate [extracellular space] + formate [cytoplasm]
   Genes: SLC16A1 [HGNC:10922]
   Evidence: PMID 12739169

756. Major Facilitator(MFS) TCDB:2.A.1.13.1
   (R)-3-hydroxybutyrate [cytoplasm] + propionate [extracellular space] <-> propionate [cytoplasm] + (R)-3-hydroxybutyrate [extracellular space]
   Genes: SLC16A1 [HGNC:10922]
   Evidence: PMID 12739169

757. Major Facilitator(MFS) TCDB:2.A.1.13.1
   (R)-3-hydroxybutyrate [cytoplasm] + (S)-lactate [extracellular space] <-> (R)-3-hydroxybutyrate [extracellular space] + (S)-lactate [cytoplasm]
   Genes: SLC16A1 [HGNC:10922]
   Evidence: PMID 12739169

758. Major Facilitator(MFS) TCDB:2.A.1.13.1
   (R)-3-hydroxybutyrate [cytoplasm] + all-trans-retinoate [extracellular space] <-> (R)-3-hydroxybutyrate [extracellular space] + all-trans-retinoate [cytoplasm]
   Evidence: PMID 12739169

759. Major Facilitator(MFS) TCDB:2.A.1.13.1
   propionate [extracellular space] + all-trans-retinoate [cytoplasm] <-> propionate [cytoplasm] + all-trans-retinoate [extracellular space]
   Evidence: PMID 12739169

760. Major Facilitator(MFS) TCDB:2.A.1.13.1
   propionate [cytoplasm] + pyruvate [extracellular space] <-> pyruvate [cytoplasm] + propionate [extracellular space]
   Genes: SLC16A1 [HGNC:10922]
   Evidence: PMID 12739169

761. Propionate transport, diffusion
   propionate [extracellular space] -> propionate [cytoplasm]
   Evidence: PMID 8135845

762. Major Facilitator(MFS) TCDB:2.A.1.13.1
   propionate [extracellular space] + (S)-lactate [cytoplasm] <-> propionate [cytoplasm] + (S)-lactate [extracellular space]
   Genes: SLC16A1 [HGNC:10922]
   Evidence: PMID 12739169

763. Major Facilitator(MFS) TCDB:2.A.1.13.1
   (S)-lactate [extracellular space] + all-trans-retinoate [cytoplasm] <-> all-trans-retinoate [extracellular space] + (S)-lactate [cytoplasm]
   Evidence: PMID 12739169

764. D-mannose transport via sodium cotransport
   sodium(1+) [extracellular space] + D-mannose [extracellular space] <-> sodium(1+) [cytoplasm] + D-mannose [cytoplasm]
   Genes: SLC5A9 [HGNC:22146] or SLC5A10 [HGNC:23155]
   Evidence: PMID 21527736, 22212718, 24653705
   Note: MANt4 reaction in recon 1 needs to be updated for GPR. Role of SGLT-5 in glucose reabsorption is minor in comparison to SGLT-2 and SGLT-1. We have characterised hSGLT-5 as a kidney-specific, sodium-dependent mannose and fructose co-transporter. Substrat

765. mannose transport (uniport)
   D-mannose [extracellular space] <-> D-mannose [cytoplasm]
   Genes: SLC2A1 [HGNC:11005] or SLC2A2 [HGNC:11006] or SLC2A3 [HGNC:11007]
   Evidence: PMID 11882499, 12135767, 12750891, 1701966, 2182619, 3103217, 3399500, 3839598, 7926364, 9770484

766. Na+ / iodide cotransport
   2 sodium(1+) [extracellular space] + iodide [extracellular space] <-> 2 sodium(1+) [cytoplasm] + iodide [cytoplasm]
   Genes: SLC5A5 [HGNC:11040]
   Evidence: PMID 10893432, 11034615, 12679487, 12748858, 15546855, 8559252, 8806637, 9341168

767. Iodide uniport
   iodide [extracellular space] <-> iodide [cytoplasm]
   Genes: SLC5A8 [HGNC:19119]
   Evidence: PMID 1217270

768. Na+/K+ exchanging ATPase, EC 3.6.3.9
   H2O [cytoplasm] + ATP(4-) [cytoplasm] + sodium(1+) [cytoplasm] + potassium(1+) [extracellular space] -> ADP(3-) [cytoplasm] + H+ [cytoplasm] + phosphate [cytoplasm] + sodium(1+) [extracellular space] + potassium(1+) [cytoplasm]
   Genes: (ATP1A4 [HGNC:14073] and ATP1B1 [HGNC:804]) or (ATP1A4 [HGNC:14073] and ATP1B4 [HGNC:808]) or (ATP1A1 [HGNC:799] and ATP1B1 [HGNC:804]) or (ATP1A1 [HGNC:799] and ATP1B2 [HGNC:805]) or (ATP1A1 [HGNC:799] and ATP1B3 [HGNC:806]) or (ATP1A1 [HGNC:799] and ATP1B4 [HGNC:808]) or (ATP1A2 [HGNC:800] and ATP1B1 [HGNC:804]) or (ATP1A2 [HGNC:800] and ATP1B2 [HGNC:805]) or (ATP1A2 [HGNC:800] and ATP1B4 [HGNC:808]) or (ATP1A3 [HGNC:801] and ATP1B1 [HGNC:804]) or (ATP1A3 [HGNC:801] and ATP1B2 [HGNC:805])
   Evidence: PMID 10456317, 8833915, 9159180
   Note: AMF TDV (8/25/2005, stoichiometry changed)

769. Glutamate transport via Na, H symport and K antiport
   H+ [extracellular space] + 3 sodium(1+) [extracellular space] + potassium(1+) [cytoplasm] + L-glutamate(1-) [extracellular space] -> H+ [cytoplasm] + 3 sodium(1+) [cytoplasm] + L-glutamate(1-) [cytoplasm] + potassium(1+) [extracellular space]
   Genes: SLC1A1 [HGNC:10939] or SLC1A2 [HGNC:10940] or SLC1A3 [HGNC:10941] or SLC1A6 [HGNC:10944] or SLC1A7 [HGNC:10945]
   Evidence: PMID 14530974
   Note: SAB see Kanai and Hediger 2003

770. L-cystine/L-glutamate exchanger
   L-glutamate(1-) [cytoplasm] + L-cystine [extracellular space] -> L-cystine [cytoplasm] + L-glutamate(1-) [extracellular space]
   Genes: SLC3A2 [HGNC:11026] and SLC7A11 [HGNC:11059]
   Evidence: PMID 14770310
   Note: SAB see PMID 14770310

771. Major Facilitator(MFS) TCDB:2.A.18.6.3
   sodium(1+) [extracellular space] + L-glutamate(1-) [extracellular space] -> sodium(1+) [cytoplasm] + L-glutamate(1-) [cytoplasm]
   Evidence: PMID 10823827

772. L-glutamate secretion via secretory vesicle (ATP driven), EC 3.6.3.21
   H2O [cytoplasm] + ATP(4-) [cytoplasm] + L-glutamate(1-) [cytoplasm] -> ADP(3-) [cytoplasm] + H+ [cytoplasm] + phosphate [cytoplasm] + L-glutamate(1-) [extracellular space]
   Genes: SLC17A6 [HGNC:16703] or SLC17A7 [HGNC:16704] or SLC17A8 [HGNC:20151]
   Evidence: PMID 11432869, 12811560, 15383652
   Note: SAB This reaction represents the ATP driven secretion of glu from the cell. It leaves out the vesicle because a compartment is not available for that. ATP demand is not known stoichiometrically.

773. glutamate intake by system ASCT-1 transporter
   sodium(1+) [extracellular space] + L-glutamate(1-) [extracellular space] + L-proline [cytoplasm] -> sodium(1+) [cytoplasm] + L-glutamate(1-) [cytoplasm] + L-proline [extracellular space]
   Genes: SLC1A4 [HGNC:10942]
   Evidence: PMID 11824937, 14502423
   Note: ASCT-1 transport system operates at the basolateral surface, acts as an amino acid exchanger. Preferred substrates are small neutral amino acids, however shown to have transport proline and hydroxy-proline. At acidic ph also transports aspartate and glutamate. the ASCT-1 operates in a similar mechanism as ASCT-2.

774. Orotate-Glutamate Antiport
   L-glutamate(1-) [cytoplasm] + orotate [extracellular space] <-> L-glutamate(1-) [extracellular space] + orotate [cytoplasm]
   Genes: SLC22A7 [HGNC:10971]

775. Postulated transport reaction
   orotate [extracellular space] <-> orotate [cytoplasm]
   Evidence: PMID 7419607

776. sodium transport (uniport)
   sodium(1+) [extracellular space] <-> sodium(1+) [cytoplasm]
   Genes: SLC5A1 [HGNC:11036] or SLC5A3 [HGNC:11038] or SLC5A5 [HGNC:11040]
   Evidence: PMID 10893432, 11024018, 11034615, 12679487, 12748858, 1372904, 15546855, 2490366, 7537337, 7789985, 8063771, 8559252, 8806637, 9341168

777. sodium proton antiporter (H:NA is 1:1)
   H+ [extracellular space] + sodium(1+) [cytoplasm] <-> H+ [cytoplasm] + sodium(1+) [extracellular space]
   Genes: SLC9A1 [HGNC:11071] or SLC9A2 [HGNC:11072] or SLC9A3 [HGNC:11073] or SLC9A4 [HGNC:11077] or SLC9A5 [HGNC:11078]
   Evidence: PMID 10444453, 12845533, 2536298, 2581505, 7631746, 7759094, 8199403, 8595899, 9933641

778. L-homoserine via sodium symport
   sodium(1+) [extracellular space] + L-homoserine [extracellular space] -> sodium(1+) [cytoplasm] + L-homoserine [cytoplasm]
   Genes: SLC7A1 [HGNC:11057] or SLC7A2 [HGNC:11060] or SLC7A3 [HGNC:11061]
   Evidence: PMID 11591158, 11891586, 12049641, 1348489, 14770310, 7534987, 8954799

779. Amino Acid-Polyamine-Organocation (APC) TCDB:2.A.3.8.1
   L-serine [extracellular space] + L-homoserine [cytoplasm] <-> L-serine [cytoplasm] + L-homoserine [extracellular space]
   Genes: SLC7A5 [HGNC:11063]
   Evidence: PMID 14770309, 14770310

780. Amino Acid-Polyamine-Organocation (APC) TCDB:2.A.3.8.1
   L-methionine [extracellular space] + L-homoserine [cytoplasm] <-> L-methionine [cytoplasm] + L-homoserine [extracellular space]
   Genes: SLC7A5 [HGNC:11063]
   Evidence: PMID 14770309, 14770310

781. Amino Acid-Polyamine-Organocation (APC) TCDB:2.A.3.8.1
   L-tryptophan [extracellular space] + L-homoserine [cytoplasm] <-> L-homoserine [extracellular space] + L-tryptophan [cytoplasm]
   Genes: SLC7A5 [HGNC:11063] and SLC3A2 [HGNC:11026]
   Evidence: PMID 14770309, 14770310

782. Amino Acid-Polyamine-Organocation (APC) TCDB:2.A.3.8.1
   L-phenylalanine [extracellular space] + L-homoserine [cytoplasm] <-> L-homoserine [extracellular space] + L-phenylalanine [cytoplasm]
   Genes: SLC7A5 [HGNC:11063] and SLC3A2 [HGNC:11026]
   Evidence: PMID 14770309, 14770310

783. Amino Acid-Polyamine-Organocation (APC) TCDB:2.A.3.8.1
   L-tyrosine [extracellular space] + L-homoserine [cytoplasm] <-> L-homoserine [extracellular space] + L-tyrosine [cytoplasm]
   Genes: SLC7A5 [HGNC:11063]
   Evidence: PMID 14770309, 14770310

784. Amino Acid-Polyamine-Organocation (APC) TCDB:2.A.3.8.1
   L-leucine [extracellular space] + L-homoserine [cytoplasm] <-> L-homoserine [extracellular space] + L-leucine [cytoplasm]
   Genes: SLC7A5 [HGNC:11063]
   Evidence: PMID 14770309, 14770310

785. Amino Acid-Polyamine-Organocation (APC) TCDB:2.A.3.8.1
   L-proline [extracellular space] + L-homoserine [cytoplasm] <-> L-homoserine [extracellular space] + L-proline [cytoplasm]
   Genes: SLC7A5 [HGNC:11063]
   Evidence: PMID 14770309, 14770310

786. Amino Acid-Polyamine-Organocation (APC) TCDB:2.A.3.8.1
   L-valine [extracellular space] + L-homoserine [cytoplasm] <-> L-homoserine [extracellular space] + L-valine [cytoplasm]
   Genes: SLC7A5 [HGNC:11063]
   Evidence: PMID 14770309, 14770310

787. Amino Acid-Polyamine-Organocation (APC) TCDB:2.A.3.8.1
   L-threonine [extracellular space] + L-homoserine [cytoplasm] <-> L-threonine [cytoplasm] + L-homoserine [extracellular space]
   Genes: SLC7A5 [HGNC:11063]
   Evidence: PMID 14770309, 14770310

788. Amino Acid-Polyamine-Organocation (APC) TCDB:2.A.3.8.1
   L-homoserine [extracellular space] + L-isoleucine [cytoplasm] <-> L-isoleucine [extracellular space] + L-homoserine [cytoplasm]
   Genes: SLC7A5 [HGNC:11063]
   Evidence: PMID 14770309, 14770310

789. Y+LAT2 Utilized transport
   sodium(1+) [extracellular space] + L-serine [extracellular space] + L-homoserine [cytoplasm] -> sodium(1+) [cytoplasm] + L-serine [cytoplasm] + L-homoserine [extracellular space]
   Genes: SLC7A6 [HGNC:11064]
   Evidence: PMID 14770309, 14770310

790. Y+LAT2 Utilized transport
   sodium(1+) [extracellular space] + L-serine [cytoplasm] + L-homoserine [extracellular space] -> sodium(1+) [cytoplasm] + L-serine [extracellular space] + L-homoserine [cytoplasm]
   Genes: SLC7A6 [HGNC:11064]
   Evidence: PMID 14770309, 14770310

791. Y+LAT2 Utilized transport
   sodium(1+) [extracellular space] + L-methionine [extracellular space] + L-homoserine [cytoplasm] -> sodium(1+) [cytoplasm] + L-methionine [cytoplasm] + L-homoserine [extracellular space]
   Genes: SLC7A6 [HGNC:11064]
   Evidence: PMID 14770309, 14770310

792. Y+LAT2 Utilized transport
   sodium(1+) [extracellular space] + L-methionine [cytoplasm] + L-homoserine [extracellular space] -> sodium(1+) [cytoplasm] + L-methionine [extracellular space] + L-homoserine [cytoplasm]
   Genes: SLC7A6 [HGNC:11064]
   Evidence: PMID 14770309, 14770310

793. Y+LAT2 Utilized transport
   sodium(1+) [extracellular space] + L-tryptophan [extracellular space] + L-homoserine [cytoplasm] -> sodium(1+) [cytoplasm] + L-homoserine [extracellular space] + L-tryptophan [cytoplasm]
   Genes: SLC7A6 [HGNC:11064]
   Evidence: PMID 14770309, 14770310

794. Y+LAT2 Utilized transport
   sodium(1+) [extracellular space] + L-homoserine [extracellular space] + L-tryptophan [cytoplasm] -> sodium(1+) [cytoplasm] + L-tryptophan [extracellular space] + L-homoserine [cytoplasm]
   Genes: SLC7A6 [HGNC:11064]
   Evidence: PMID 14770309, 14770310

795. Y+LAT2 Utilized transport
   sodium(1+) [extracellular space] + L-phenylalanine [extracellular space] + L-homoserine [cytoplasm] -> sodium(1+) [cytoplasm] + L-homoserine [extracellular space] + L-phenylalanine [cytoplasm]
   Genes: SLC7A6 [HGNC:11064]
   Evidence: PMID 14770309, 14770310

796. Y+LAT2 Utilized transport
   sodium(1+) [extracellular space] + L-homoserine [extracellular space] + L-phenylalanine [cytoplasm] -> sodium(1+) [cytoplasm] + L-phenylalanine [extracellular space] + L-homoserine [cytoplasm]
   Genes: SLC7A6 [HGNC:11064]
   Evidence: PMID 14770309, 14770310

797. Y+LAT2 Utilized transport
   sodium(1+) [extracellular space] + L-tyrosine [extracellular space] + L-homoserine [cytoplasm] -> sodium(1+) [cytoplasm] + L-homoserine [extracellular space] + L-tyrosine [cytoplasm]
   Genes: SLC7A6 [HGNC:11064]
   Evidence: PMID 14770309, 14770310

798. Y+LAT2 Utilized transport
   sodium(1+) [extracellular space] + L-homoserine [extracellular space] + L-tyrosine [cytoplasm] -> sodium(1+) [cytoplasm] + L-tyrosine [extracellular space] + L-homoserine [cytoplasm]
   Genes: SLC7A6 [HGNC:11064]
   Evidence: PMID 14770309, 14770310

799. Y+LAT2 Utilized transport
   sodium(1+) [extracellular space] + L-leucine [extracellular space] + L-homoserine [cytoplasm] -> sodium(1+) [cytoplasm] + L-homoserine [extracellular space] + L-leucine [cytoplasm]
   Genes: SLC7A6 [HGNC:11064]
   Evidence: PMID 14770309, 14770310

800. Y+LAT2 Utilized transport
   sodium(1+) [extracellular space] + L-homoserine [extracellular space] + L-leucine [cytoplasm] -> sodium(1+) [cytoplasm] + L-leucine [extracellular space] + L-homoserine [cytoplasm]
   Genes: SLC7A6 [HGNC:11064]
   Evidence: PMID 14770309, 14770310

801. Y+LAT2 Utilized transport
   sodium(1+) [extracellular space] + L-proline [extracellular space] + L-homoserine [cytoplasm] -> sodium(1+) [cytoplasm] + L-homoserine [extracellular space] + L-proline [cytoplasm]
   Genes: SLC7A6 [HGNC:11064]
   Evidence: PMID 14770309, 14770310

802. Y+LAT2 Utilized transport
   sodium(1+) [extracellular space] + L-homoserine [extracellular space] + L-proline [cytoplasm] -> sodium(1+) [cytoplasm] + L-proline [extracellular space] + L-homoserine [cytoplasm]
   Genes: SLC7A6 [HGNC:11064]
   Evidence: PMID 14770309, 14770310

803. Y+LAT2 Utilized transport
   sodium(1+) [extracellular space] + L-valine [extracellular space] + L-homoserine [cytoplasm] -> sodium(1+) [cytoplasm] + L-homoserine [extracellular space] + L-valine [cytoplasm]
   Genes: SLC7A6 [HGNC:11064]
   Evidence: PMID 14770309, 14770310

804. Y+LAT2 Utilized transport
   sodium(1+) [extracellular space] + L-homoserine [extracellular space] + L-valine [cytoplasm] -> sodium(1+) [cytoplasm] + L-valine [extracellular space] + L-homoserine [cytoplasm]
   Genes: SLC7A6 [HGNC:11064]
   Evidence: PMID 14770309, 14770310

805. Y+LAT2 Utilized transport
   sodium(1+) [extracellular space] + L-threonine [extracellular space] + L-homoserine [cytoplasm] -> sodium(1+) [cytoplasm] + L-threonine [cytoplasm] + L-homoserine [extracellular space]
   Genes: SLC7A6 [HGNC:11064]
   Evidence: PMID 14770309, 14770310

806. Y+LAT2 Utilized transport
   sodium(1+) [extracellular space] + L-threonine [cytoplasm] + L-homoserine [extracellular space] -> sodium(1+) [cytoplasm] + L-threonine [extracellular space] + L-homoserine [cytoplasm]
   Genes: SLC7A6 [HGNC:11064]
   Evidence: PMID 14770309, 14770310

807. Y+LAT2 Utilized transport
   sodium(1+) [extracellular space] + L-isoleucine [extracellular space] + L-homoserine [cytoplasm] -> sodium(1+) [cytoplasm] + L-homoserine [extracellular space] + L-isoleucine [cytoplasm]
   Genes: SLC7A6 [HGNC:11064]
   Evidence: PMID 14770309, 14770310

808. Y+LAT2 Utilized transport
   sodium(1+) [extracellular space] + L-homoserine [extracellular space] + L-isoleucine [cytoplasm] -> sodium(1+) [cytoplasm] + L-isoleucine [extracellular space] + L-homoserine [cytoplasm]
   Genes: SLC7A6 [HGNC:11064]
   Evidence: PMID 14770309, 14770310

809. Amino Acid-Polyamine-Organocation (APC) TCDB:2.A.3.8.15
   L-lysinium(1+) [extracellular space] + L-homoserine [cytoplasm] -> L-lysinium(1+) [cytoplasm] + L-homoserine [extracellular space]
   Genes: SLC7A9 [HGNC:11067]
   Evidence: PMID 14770309, 14770310

810. Y+LAT2 Utilized transport
   sodium(1+) [extracellular space] + L-lysinium(1+) [cytoplasm] + L-homoserine [extracellular space] -> sodium(1+) [cytoplasm] + L-lysinium(1+) [extracellular space] + L-homoserine [cytoplasm]
   Genes: SLC7A6 [HGNC:11064]
   Evidence: PMID 14770309, 14770310

811. Amino Acid-Polyamine-Organocation (APC) TCDB:2.A.3.8.15
   ornithine [extracellular space] + L-homoserine [cytoplasm] -> ornithine [cytoplasm] + L-homoserine [extracellular space]
   Genes: SLC7A9 [HGNC:11067]
   Evidence: PMID 14770309, 14770310

812. Y+LAT2 Utilized transport
   sodium(1+) [extracellular space] + ornithine [cytoplasm] + L-homoserine [extracellular space] -> sodium(1+) [cytoplasm] + ornithine [extracellular space] + L-homoserine [cytoplasm]
   Genes: SLC7A6 [HGNC:11064]
   Evidence: PMID 14770309, 14770310

813. Amino Acid-Polyamine-Organocation (APC) TCDB:2.A.3.8.15
   L-histidine [extracellular space] + L-homoserine [cytoplasm] -> L-homoserine [extracellular space] + L-histidine [cytoplasm]
   Genes: SLC7A9 [HGNC:11067]
   Evidence: PMID 14770309, 14770310

814. Y+LAT2 Utilized transport
   sodium(1+) [extracellular space] + glycine [extracellular space] + L-histidine [cytoplasm] -> sodium(1+) [cytoplasm] + glycine [cytoplasm] + L-histidine [extracellular space]
   Genes: SLC7A6 [HGNC:11064]
   Evidence: PMID 14770309, 14770310

815. Amino Acid-Polyamine-Organocation (APC) TCDB:2.A.3.8.15
   L-serine [cytoplasm] + L-histidine [extracellular space] -> L-serine [extracellular space] + L-histidine [cytoplasm]
   Genes: SLC7A9 [HGNC:11067]
   Evidence: PMID 14770309, 14770310

816. Y+LAT2 Utilized transport
   sodium(1+) [extracellular space] + L-serine [extracellular space] + L-histidine [cytoplasm] -> sodium(1+) [cytoplasm] + L-serine [cytoplasm] + L-histidine [extracellular space]
   Genes: SLC7A6 [HGNC:11064]
   Evidence: PMID 14770309, 14770310

817. Amino Acid-Polyamine-Organocation (APC) TCDB:2.A.3.8.15
   L-methionine [cytoplasm] + L-histidine [extracellular space] -> L-methionine [extracellular space] + L-histidine [cytoplasm]
   Genes: SLC7A9 [HGNC:11067]
   Evidence: PMID 14770309, 14770310

818. Y+LAT2 Utilized transport
   sodium(1+) [extracellular space] + L-methionine [extracellular space] + L-histidine [cytoplasm] -> sodium(1+) [cytoplasm] + L-methionine [cytoplasm] + L-histidine [extracellular space]
   Genes: SLC7A6 [HGNC:11064]
   Evidence: PMID 14770309, 14770310

819. Amino Acid-Polyamine-Organocation (APC) TCDB:2.A.3.8.15
   L-histidine [extracellular space] + L-tryptophan [cytoplasm] -> L-tryptophan [extracellular space] + L-histidine [cytoplasm]
   Genes: SLC7A9 [HGNC:11067]
   Evidence: PMID 14770309, 14770310

820. Y+LAT2 Utilized transport
   sodium(1+) [extracellular space] + L-tryptophan [extracellular space] + L-histidine [cytoplasm] -> sodium(1+) [cytoplasm] + L-histidine [extracellular space] + L-tryptophan [cytoplasm]
   Genes: SLC7A6 [HGNC:11064]
   Evidence: PMID 14770309, 14770310

821. Amino Acid-Polyamine-Organocation (APC) TCDB:2.A.3.8.15
   L-histidine [extracellular space] + L-phenylalanine [cytoplasm] -> L-phenylalanine [extracellular space] + L-histidine [cytoplasm]
   Genes: SLC7A9 [HGNC:11067]
   Evidence: PMID 14770309, 14770310

822. Y+LAT2 Utilized transport
   sodium(1+) [extracellular space] + L-phenylalanine [extracellular space] + L-histidine [cytoplasm] -> sodium(1+) [cytoplasm] + L-histidine [extracellular space] + L-phenylalanine [cytoplasm]
   Genes: SLC7A6 [HGNC:11064]
   Evidence: PMID 14770309, 14770310

823. Amino Acid-Polyamine-Organocation (APC) TCDB:2.A.3.8.15
   L-histidine [extracellular space] + L-tyrosine [cytoplasm] -> L-tyrosine [extracellular space] + L-histidine [cytoplasm]
   Genes: SLC7A9 [HGNC:11067]
   Evidence: PMID 14770309, 14770310

824. Y+LAT2 Utilized transport
   sodium(1+) [extracellular space] + L-tyrosine [extracellular space] + L-histidine [cytoplasm] -> sodium(1+) [cytoplasm] + L-histidine [extracellular space] + L-tyrosine [cytoplasm]
   Genes: SLC7A6 [HGNC:11064]
   Evidence: PMID 14770309, 14770310

825. Amino Acid-Polyamine-Organocation (APC) TCDB:2.A.3.8.15
   L-histidine [extracellular space] + L-leucine [cytoplasm] -> L-leucine [extracellular space] + L-histidine [cytoplasm]
   Genes: SLC7A9 [HGNC:11067]
   Evidence: PMID 14770309, 14770310

826. Y+LAT2 Utilized transport
   sodium(1+) [extracellular space] + L-leucine [extracellular space] + L-histidine [cytoplasm] -> sodium(1+) [cytoplasm] + L-histidine [extracellular space] + L-leucine [cytoplasm]
   Genes: SLC7A6 [HGNC:11064]
   Evidence: PMID 14770309, 14770310

827. Amino Acid-Polyamine-Organocation (APC) TCDB:2.A.3.8.15
   L-histidine [extracellular space] + L-proline [cytoplasm] -> L-proline [extracellular space] + L-histidine [cytoplasm]
   Genes: SLC7A9 [HGNC:11067]
   Evidence: PMID 14770309, 14770310

828. Y+LAT2 Utilized transport
   sodium(1+) [extracellular space] + L-proline [extracellular space] + L-histidine [cytoplasm] -> sodium(1+) [cytoplasm] + L-histidine [extracellular space] + L-proline [cytoplasm]
   Genes: SLC7A6 [HGNC:11064]
   Evidence: PMID 14770309, 14770310

829. Amino Acid-Polyamine-Organocation (APC) TCDB:2.A.3.8.15
   L-histidine [extracellular space] + L-valine [cytoplasm] -> L-valine [extracellular space] + L-histidine [cytoplasm]
   Genes: SLC7A9 [HGNC:11067]
   Evidence: PMID 14770309, 14770310

830. Y+LAT2 Utilized transport
   sodium(1+) [extracellular space] + L-valine [extracellular space] + L-histidine [cytoplasm] -> sodium(1+) [cytoplasm] + L-histidine [extracellular space] + L-valine [cytoplasm]
   Genes: SLC7A6 [HGNC:11064]
   Evidence: PMID 14770309, 14770310

831. Amino Acid-Polyamine-Organocation (APC) TCDB:2.A.3.8.15
   L-threonine [cytoplasm] + L-histidine [extracellular space] -> L-threonine [extracellular space] + L-histidine [cytoplasm]
   Genes: SLC7A9 [HGNC:11067]
   Evidence: PMID 14770309, 14770310

832. Y+LAT2 Utilized transport
   sodium(1+) [extracellular space] + L-threonine [extracellular space] + L-histidine [cytoplasm] -> sodium(1+) [cytoplasm] + L-threonine [cytoplasm] + L-histidine [extracellular space]
   Genes: SLC7A6 [HGNC:11064]
   Evidence: PMID 14770309, 14770310

833. Amino Acid-Polyamine-Organocation (APC) TCDB:2.A.3.8.15
   L-histidine [extracellular space] + L-isoleucine [cytoplasm] -> L-isoleucine [extracellular space] + L-histidine [cytoplasm]
   Genes: SLC7A9 [HGNC:11067]
   Evidence: PMID 14770309, 14770310

834. Y+LAT2 Utilized transport
   sodium(1+) [extracellular space] + L-homoserine [extracellular space] + L-histidine [cytoplasm] -> sodium(1+) [cytoplasm] + L-histidine [extracellular space] + L-homoserine [cytoplasm]
   Genes: SLC7A6 [HGNC:11064]
   Evidence: PMID 14770309, 14770310

835. Major Facilitator(MFS) TCDB:2.A.1.44.1
   L-homoserine [extracellular space] <-> L-homoserine [cytoplasm]
   Genes: SLC43A1 [HGNC:9225]
   Evidence: PMID 10049700, 10574970, 11389679, 11557028, 11564694, 12824232, 12930836, 14574404, 16288981, 911815

836. sodium/ammonium proton antiporter
   sodium(1+) [cytoplasm] + ammonium [extracellular space] <-> ammonium [cytoplasm] + sodium(1+) [extracellular space]
   Genes: SLC9A1 [HGNC:11071] or SLC9A2 [HGNC:11072] or SLC9A3 [HGNC:11073]
   Evidence: PMID 10444453, 12845533, 2536298, 2581505, 7631746, 8199403, 8595899

837. Lipoate transport via sodium symport
   H2O [cytoplasm] + ATP(4-) [cytoplasm] + sodium(1+) [extracellular space] + Lipoate [extracellular space] -> ADP(3-) [cytoplasm] + H+ [cytoplasm] + phosphate [cytoplasm] + sodium(1+) [cytoplasm] + Lipoate [cytoplasm]
   Genes: SLC5A6 [HGNC:11041]
   Evidence: PMID 10329687, 10334869, 12646417, 15561972, 9516450
   Note: _01-25-05 based on Wang et al., JBC, 1999,1 274(21), 14875-14888. IT 03-07-05:replaced IT: now based on Balamurugan et al, 2005, Am J Physiol Renal Physiol, 288, F823-831,2005

838. Norepinephrine reversible transport in via sodium symport (1:2)
   2 sodium(1+) [extracellular space] + noradrenaline [extracellular space] <-> 2 sodium(1+) [cytoplasm] + noradrenaline [cytoplasm]
   Genes: SLC6A2 [HGNC:11048] or SLC6A3 [HGNC:11049]
   Evidence: PMID 12719981

839. phosphate transport in/out via three Na+ symporter
   3 sodium(1+) [extracellular space] + phosphate [extracellular space] <-> phosphate [cytoplasm] + 3 sodium(1+) [cytoplasm]
   Genes: SLC17A4 [HGNC:10932] or SLC17A3 [HGNC:10931] or SLC17A2 [HGNC:10930] or SLC17A1 [HGNC:10929] or SLC34A1 [HGNC:11019] or SLC34A2 [HGNC:11020]
   Evidence: PMID 12750889, 12811560, 8815811
   Note: Merged GPRs from PIt7 and PIt7r. May 2011 IT

840. selenate transport via sodium symport
   3 sodium(1+) [extracellular space] + selenate [extracellular space] <-> 3 sodium(1+) [cytoplasm] + selenate [cytoplasm]
   Genes: SLC13A1 [HGNC:10916]
   Evidence: PMID 10811962, 11161786

841. Serine transport (Na, H coupled)
   H+ [cytoplasm] + 2 sodium(1+) [extracellular space] + L-serine [extracellular space] <-> H+ [extracellular space] + 2 sodium(1+) [cytoplasm] + L-serine [cytoplasm]
   Genes: SLC38A5 [HGNC:18070]
   Evidence: PMID 12845534
   Note: SAB based on PMID 12845534

842. sulfate transport via sodium symport
   2 sodium(1+) [extracellular space] + sulfate [extracellular space] <-> 2 sodium(1+) [cytoplasm] + sulfate [cytoplasm]
   Genes: SLC13A4 [HGNC:15827]
   Evidence: PMID 10535998, 15607730

843. Seratonin reversible transport in via sodium symport/potassium antiport (1:2)
   2 sodium(1+) [extracellular space] + 2 potassium(1+) [cytoplasm] + serotonin(1+) [extracellular space] <-> 2 sodium(1+) [cytoplasm] + serotonin(1+) [cytoplasm] + 2 potassium(1+) [extracellular space]
   Genes: SLC6A4 [HGNC:11050]
   Evidence: PMID 12719981

844. KHte
   H+ [cytoplasm] + potassium(1+) [extracellular space] <-> H+ [extracellular space] + potassium(1+) [cytoplasm]

845. transport of potassium
   potassium(1+) [cytoplasm] -> potassium(1+) [extracellular space]
   Genes: (ABCC8 [HGNC:59] and KCNJ11 [HGNC:6257]) or (ABCC8 [HGNC:59] and KCNJ8 [HGNC:6269]) or (ABCC9 [HGNC:60] and KCNJ11 [HGNC:6257]) or (ABCC9 [HGNC:60] and KCNJ8 [HGNC:6269])
   Evidence: PMID 10322501, 15910876, 21602835, 24653705
   Note: Functional KATP channels are octomeric protein structures composed of four Kir6.x subunits that form the channel pore, surrounded by four sulfonylurea receptors (SURs) that regulate the channel pore activity. Unlike traditional ABC transporters, the SUR

846. succinate transport via sodium symport
   2 sodium(1+) [extracellular space] + succinate(2-) [extracellular space] <-> 2 sodium(1+) [cytoplasm] + succinate(2-) [cytoplasm]
   Genes: SLC13A2 [HGNC:10917]
   Evidence: PMID 8946005, 8967342

847. taurine transport (sodium symport) (2:1)
   2 sodium(1+) [extracellular space] + taurine [extracellular space] <-> 2 sodium(1+) [cytoplasm] + taurine [cytoplasm]
   Genes: SLC6A6 [HGNC:11052]
   Evidence: PMID 12719981

848. thiosulfate transport via sodium symport
   3 sodium(1+) [extracellular space] + thiosulfate(2-) [extracellular space] <-> 3 sodium(1+) [cytoplasm] + thiosulfate(2-) [cytoplasm]
   Genes: SLC13A1 [HGNC:10916]
   Evidence: PMID 10811962, 11161786

849. Active transport
   sodium(1+) [extracellular space] + pantothenic acid [extracellular space] <-> sodium(1+) [cytoplasm] + pantothenic acid [cytoplasm]
   Evidence: PMID 10334869, 12603856, 17024033, 9516450

850. phosphate transport in/out via Na+ symporter
   1.5 sodium(1+) [extracellular space] + phosphate [extracellular space] <-> phosphate [cytoplasm] + 1.5 sodium(1+) [cytoplasm]
   Genes: SLC20A1 [HGNC:10946] or SLC20A2 [HGNC:10947]
   Evidence: PMID 12759754

851. phosphate transport in/out via two Na+ symporter
   2 sodium(1+) [extracellular space] + phosphate [extracellular space] <-> phosphate [cytoplasm] + 2 sodium(1+) [cytoplasm]
   Genes: SLC34A3 [HGNC:20305]
   Evidence: PMID 12750889

852. Proline transport (sodium symport) (2:1)
   2 sodium(1+) [extracellular space] + L-proline [extracellular space] <-> 2 sodium(1+) [cytoplasm] + L-proline [cytoplasm]
   Genes: SLC6A7 [HGNC:11054]
   Evidence: PMID 12719981

853. Transport of 5-oxoprolinate
   2 sodium(1+) [extracellular space] + 5-oxoprolinate [extracellular space] <-> 2 sodium(1+) [cytoplasm] + 5-oxoprolinate [cytoplasm]

854. L-ProlineNAD+ 5-oxidoreductase, EC 1.5.1.2
   NAD(1-) + L-proline -> 2 H+ + NADH(2-) + 1-pyrroline-5-carboxylate  (cytoplasm)
   Genes: PRODH2 [HGNC:17325]
   Evidence: PMID 11458019